Drug: Valnemulin (INN)
KEGG drug D08665

## Properties
- Formula: C31H52N2O5S
- Exact mass: 564.3597
- Mol weight: 564.82

## Efficacy
- Antibiotic (veterinary), Protein biosynthesis inhibitor

## Targets
- 50S ribosomal subunit

## Pathways of the targets
- Ribosome (ko03010)

## Class
- Antibacterial
- DG01813  Pleuromutilin

## Classification
- Drug groups > Antibacterial > DG01813  Pleuromutilin > DG01438  Valnemulin
- Antimicrobials > Antibacterials > Protein biosynthesis inhibitor > Pleuromutilin

## Comment
- Veterinary medicine
- Pleuromutilin derivative
- Same as: C12066
- Chemical structure group: DG01438

## Cross-references
- CAS: 101312-92-9
- PubChem: 96025348
- LigandBox: D08665
